Organism: Homo sapiens
Modification: phosphorylation

Substrates and sites (the sources may list a subunit or partner of the modifying enzyme):
1. CDK9: Thr186 [SIGNOR; PMID 18829461]
2. CHEK2: Ser19 [KEA; PMID 10973490]; Thr432 [KEA; PMID 15213307]; Ser516 [KEA; PMID 12855706]
3. IKBKB: Ser177 [SIGNOR; PMID 18930133]; Ser181 [SIGNOR; PMID 18930133]
4. PAK1: Ser57 [SIGNOR; PMID 18586681]; Ser199 [SIGNOR; PMID 18586681]; Thr423 [SIGNOR; PMID 18586681]
5. PIK3R1: Ser608 [SIGNOR; PMID 15016818]

Enzyme: PPM1A
Protein name: Protein phosphatase 1A